App-his-tRNAs (cpd22385) in ModelSEED biochemistry

formula C15H20N5O16P3R2, charge -2; SMILES *OP(=O)([O-])O[C@H]1[C@@H](O)[C@H](*)O[C@@H]1COP(=O)(O)OP(=O)([O-])OC[C@H]1O[C@@H](n2cnc3c(N)ncnc32)[C@H](O)[C@@H]1O

Synonyms: 5'-(5'-diphosphoadenosine)-ribonucleotide-[tRNAHis]; A-5-prime-PP-5-prime-RNA; App-tRNAHis; a 5'-(5'-diphosphoadenosine)-(ribonucleoside)-[RNA]

MetaCyc A-5-prime-PP-5-prime-RNA, App-his-tRNAs

Formed in:
- ATP + 2 H+ + p-his-tRNAS <=> PPi + App-his-tRNAs (rxn22955, EC 2.7.7.79)
- 3 H+ + p-his-tRNAS + RNA-Ligase-L-lysine-adenylate <=> App-his-tRNAs + BCCP-monomers (rxn44309)
Consumed in:
- GTP + App-his-tRNAs <=> AMP + H+ + pppGp-his-tRNAs (rxn22956, EC 2.7.7.79)
- App-his-tRNAs + 3Prime-OH-Terminated-RNAs <=> AMP + 2 H+ + RNA-Holder (rxn42365)